Subunit: TH
Organism: Homo sapiens

Complexes listed under this subunit:
TH x4 [PDB; PDB:6zn2, PDB:7pim, PDB:6zzu, PDB:6zvp, PDB:2xsn, PDB:7a2g]